Curated chemical-gene interactions, Comparative Toxicogenomics Database
Organism: organism not stated

Interactions in context:
- SLC32A1 protein affects the uptake of the compound (PMID 15745703)

Compound: Sodium Oxybate (MeSH D012978)
